MNXR185735: reaction in the MetaNetX namespace

Reaction: Amylopectin (MNXM733405) = Alpha-6-alpha-14-glucans (MNXM744276)
Not balanced or not checked.
Compounds:
- Amylopectin (MNXM733405; sabiorkM:5041), C30H52O26, charge 0, SMILES OC[C@H]1O[C@H](O[C@H]2[C@H](O)[C@@H](O)[C@@H](OC[C@H]3O[C@H](O[C@H]4[C@H](O)[C@@H](O)[C@@H](O)O[C@@H]4CO)[C@H](O)[C@@H](O)[C@@H]3O[C@H]3O[C@H](CO)[C@@H](O)[C@H](O)[C@H]3O)O[C@@H]2CO)[C@H](O)[C@@H](O)[C@@H]1O
- Alpha-6-alpha-14-glucans (MNXM744276; seedM:cpd36658), C30H50O26*2, charge 0, SMILES [*]O[C@H]1O[C@H](CO)[C@@H](O[C@H]2O[C@H](CO[C@H]3O[C@H](CO)[C@@H](O)[C@H](O)[C@H]3O)[C@@H](O[C@H]3O[C@H](CO)[C@@H](O[C@H]4O[C@H](CO)[C@@H](O[*])[C@H](O)[C@H]4O)[C@H](O)[C@H]3O)[C@H](O)[C@H]2O)[C@H](O)[C@H]1O

The same reaction in each source database:
- ModelSEED rxn44453: Alpha-6-alpha-14-glucans = Amylopectin
